Organism: Homo sapiens

Regulation collected from pathway and interaction resources:
ADRM1+PSMA1+PSMA2+PSMA3+PSMA4+PSMA5+PSMA6+PSMA7+PSMB1+PSMB2+PSMB3+PSMB4+PSMB5+PSMB6+PSMB7+PSMC1+PSMC2+PSMC3+PSMC4+PSMC5+PSMC6+PSMD1+PSMD11+PSMD12+PSMD13+PSMD14+PSMD2+PSMD3+PSMD4+PSMD6+PSMD7+PSMD8+SEM1 complex inhibits [this complex] [SIGNOR; PMID 15571818]

Target: BRLF1+UBA52
Identifier: complex of P03209_P62987